Text mining of the figure suggests these Homo sapiens genes: RBMX, BLACAT1, RBM38, CLDN1, CLDN6, GAS5, TARBP2, GRSF1, YY1, NDUFA13, YTHDF1, IGFBP2, DTX3

Caption: The RBPs as potential therapeutic targets for HCC. A Small interfering RNA: intracellular long double stranded RNA (dsRNA) is cleaved into siRNA under the action of nuclease Dicer. SiRNAs assemble with a variety of proteins to form the RNA induced silencing complex (RISC). The guide strand in RISC recognizes and binds its complementary target mRNA sequence by base complementary pairing. RISC binds to the target mRNA and cleaves the target mRNA. The ribosome cannot translate normally to produce the corresponding protein, which leads to the decrease of the expression level of the protein. B ZCCHC4 inhibits apoptosis signal transduction and promotes the chemical resistance of HCC cells to DDA by interacting with novel lncRNA AL133467.2. RBMX stabilizes the expression of LncBLACAT1, thus promoting the resistance of HCC to sorafenib. RBM38 reverses sorafenib resistance in HCC by binding to LncGAS5. C Drug research and development: cytoskeleton inhibitors latrunculin A and blebbistatin can target HuR and reduce the expression of HuR in HCC cells, thus playing an anti-cancer role. D CLDN1 monoclonal antibody inhibits tumor growth by regulating Notch signaling pathway and tumor immune microenvironment. Anti-CLDN6 monoclonal antibody and sorafenib have synergistic anti-HCC effect. E The small molecular compound VE821 significantly inhibited the expression of GRSF1/YY1 in HCC cells, and promoted the expression of miR- 30e- 5p in a dose-dependent manner. (-)-Gomisin M1 was found to target TARBP2 and promote the binding of TARBP2 to Dicer, thus inhibiting PI3 K and MAPK signaling pathways and inhibiting the proliferation, migration and invasion of HCC cells. F The combination therapy of radiofrequency ablation (RFA) and YTHDF1 knockout greatly inhibited the tumor metastasis induced by sublethal heat treatment. This encourages us to explore new methods and combine RFA with key intervention targets to achieve better therapeutic effects. The combination of circEYA3 and IGF2BP2 enhances the ability to stabilize DTX3L mRNA, and specifically reduces the DNA damage induced by 125I seed implantation therapy in HCC cells
Paper: Exploring RNA binding proteins in hepatocellular carcinoma: insights into mechanisms and therapeutic potential. Xing Ren, et al. J Exp Clin Cancer Res. 2025;44(NA). PMC12020288, F3
Pathway figure: RBPs as potential therapeutic targets for HCC
